Regulator: USV1
Species: Saccharomyces cerevisiae S288C
Database: Saccharomyces Genome Database
Regulator gene: YPL230W, Usv1p

Targets (5):
- JIP4 (YDR475C), Jip4p: microarray RNA expression level
- SMB1 (YER029C), mRNA splicing protein SMB1: microarray RNA expression level
- TCD1 (YHR003C), tRNA threonylcarbamoyladenosine dehydratase: microarray RNA expression level
- LNP1 (YHR192W), Lnp1p: microarray RNA expression level
- YKL083W: microarray RNA expression level
